Organism: Drosophila melanogaster
Source: miRTarBase
Content: experimentally tested microRNA to target interactions; genes are those of the organism named

Repressed targets with strong evidence (13):
- tutl (turtle): Luciferase reporter assay; PMID 15738385
- CG18542 (uncharacterized protein): Microarray, Luciferase reporter assay; PMID 17592038
- crim (crimpled): Microarray, Luciferase reporter assay; PMID 17592038
- Chd64 (Chd64): Microarray, Luciferase reporter assay; PMID 17592038
- Msr-110 (Msr-110): Microarray, Luciferase reporter assay; PMID 17592038
- CG31121 (uncharacterized protein): Microarray, Luciferase reporter assay; PMID 17592038
- Als2 (Amyotrophic lateral sclerosis 2): Microarray, Luciferase reporter assay; PMID 17592038
- Nedd4 (Nedd4): Microarray, Luciferase reporter assay, Western blot; PMID 17592038
- Delta (delta): GFP reporter assay, Immunohistochemistry, In situ hybridization, Luciferase reporter assay, qRT-PCR (site UGGAAUGUAAAGAAGUAUGGAG, UGGAAUGUAAAGAGUAUGGAG); GFP reporter assay, Immunohistochemistry, In situ hybridization, Luciferase reporter assay, qRT-PCR; PMID 16357195, 20140609
- sinu (sinuous): Microarray, Luciferase reporter assay; PMID 17592038
- CG17065 (uncharacterized protein): Microarray, Luciferase reporter assay; PMID 17592038
- Creld (Cysteine rich with EGF like domains): Microarray, Luciferase reporter assay; PMID 17592038
- Prx4 (Peroxiredoxin 4): Microarray, Luciferase reporter assay; PMID 17592038

microRNA: dme-miR-1-3p
